Tricarboxylic acid cycle in Leptospira borgpetersenii serovar Hardjo-bovis (strain L550)

Class: Carbohydrate metabolism

Sub-pathway: succinate from succinyl-CoA (ligase route)
Step 1 of 1: Succinate--CoA ligase [ADP-forming] subunit beta, gene sucC (LBL_0834), UniProt Q053V6, EC 6.2.1.5
  succinyl-CoA + ADP + phosphate => succinate + ATP + CoA [RHEA:17661]
  succinyl-CoA + GDP + phosphate => GTP + succinate + CoA [RHEA:22120]
  Cofactors: Mg(2+)
  Function: Succinyl-CoA synthetase functions in the citric acid cycle (TCA), coupling the hydrolysis of succinyl-CoA to the synthesis of either ATP or GTP and thus represents the only step of substrate-level phosphorylation in the TCA. The beta subunit provides nucleotide specificity of the enzyme and binds the substrate succinate, while the binding sites for coenzyme A and phosphate are found in the alpha subunit.
  Evidence for the pathway: by sequence model
